Proposed schematic models for the role of different lncRNAs (green) in neural development
Recent advances in the involvement of long non-coding RNAs in neural stem cell biology and brain pathophysiology. Daphne Antoniou, et al. Front Physiol. 2014;5:155. PMC4001054, Figure 1

Proposed schematic models for the role of different lncRNAs (green) in neural development. (A) LncRNA Dlx1AS consists of two exons that are spliced and the mature transcript is polyadenylated. During neuronal differentiation of adult SVZ NSCs, Dlx1AS is required for the induction of Dlx1 and Dlx2 (red) gene expression (Gonzales-Roybal and Lim, ; Ramos et al., ). (B) During neocortical neurogenesis, utNgn1 receive Wnt signals (i.e., Wnt3a) to induce the expression of Neurog1 (red). PcG protein-mediated mechanisms (i.e., Ring1B, H3K27me3, H3K4me3, H3K9/K14ac) lead to the suppression of utNgn1 (Onoguchi et al., ). (C) The overlapping regions of Nkx2.2AS and Nkx2.2 isoforms (I and II-red) are necessary to promote Nkx2.2 mRNA levels and the subsequent oligodendrocytic differentiation of NSCs (Tochitani and Hayashizaki, ). (D) Mechanistic pathway for Evf2-dependent interactions crucial for forebrain development. Secreted Shh (Sonic hedgehog) promotes expression of Dlx1 and Dlx2 (red), which sequentially suppress Neuropilin2 and Notch signaling. Activation of Evf2 leads to the formation of a regulatory network together with Dlx's (red) and MECP2 (methyl CpG binding protein 2) that controls GAD67 and GABAergic-interneuron formation (Bond et al., ). NSC, neural stem cell; Evf1 (lncRNA) (blue), Embryonic ventral forebrain-1, Dlx6 antisense RNA 1 (Dlx6AS1).

Possible Homo sapiens genes, matched automatically to the figure's text: DLX2, DLX1, NEUROG1, SHH, MECP2, DLX6, DLX5
